A biosynthetic gene cluster
Organism: Paractinoplanes deccanensis (NCBI taxon 113561)
Biosynthetic class: PKS, Type I
Locus: MG972807, positions 1-84962. Evidence linking the locus to the compound: Knock-out studies [doi:10.1007/s00253-019-09949-y]
Annotation: completeness unknown, quality questionable.

References: doi:10.1007/s00253-019-09949-y

This cluster makes Fidaxomicin (MIBiG BGC0003267).

Compounds
- Fidaxomicin: C52H74Cl2O18, 1056.4252 Da; SMILES CC[C@H]1/C=C(/[C@H](C/C=C/C=C(/C(=O)O[C@@H](C/C=C(/C=C(/[C@@H]1O[C@H]2[C@H]([C@H]([C@@H](C(O2)(C)C)OC(=O)C(C)C)O)O)\C)\C)[C@@H](C)O)\CO[C@H]3[C@H]([C@H]([C@@H]([C@H](O3)C)OC(=O)C4=C(C(=C(C(=C4O)Cl)O)Cl)CC)O)OC)O)\C; structure evidence: Other (HPLC) [doi:10.1007/s00253-019-09949-y]